Reaction: 1-20:5(5Z,8Z,11Z,14Z,17Z)-2-lysophosphatidylethanolamine + (6Z,9Z,12Z)-octadecatrienoyl-CoA = Phosphatidylethanolamine(20:5(5Z,8Z,11Z,14Z,17Z)/18:3(6Z,9Z,12Z)) + CoA
Not balanced or not checked.
Compounds:
- 1-20:5(5Z,8Z,11Z,14Z,17Z)-2-lysophosphatidylethanolamine (MNXM1091657; biggM:1agpe205)
- (6Z,9Z,12Z)-octadecatrienoyl-CoA (MNXM1104071; chebi:57363), C39H60N7O17P3S, charge -4, SMILES CCCCC/C=C\C/C=C\C/C=C\CCCCC(=O)SCCNC(=O)CCNC(=O)[C@H](O)C(C)(C)COP(=O)([O-])OP(=O)([O-])OC[C@H]1O[C@@H](N2C=NC3=C2N=CN=C3N)[C@H](O)[C@@H]1OP(=O)([O-])[O-]
- Phosphatidylethanolamine(20:5(5Z,8Z,11Z,14Z,17Z)/18:3(6Z,9Z,12Z)) (MNXM1093906; biggM:pe205n3183n6)
- CoA (MNXM727276; chebi:57287), C21H32N7O16P3S, charge -4, SMILES CC(C)(COP(=O)([O-])OP(=O)([O-])OC[C@H]1O[C@@H](N2C=NC3=C2N=CN=C3N)[C@H](O)[C@@H]1OP(=O)([O-])[O-])[C@@H](O)C(=O)NCCC(=O)NCCS

The same reaction in each source database:
- BiGG: Coenzyme A + Phosphatidylethanolamine(20:5(5Z,8Z,11Z,14Z,17Z)/18:3(6Z,9Z,12Z)) = Gamma-linolenoyl-CoA + 1-20:5(5Z,8Z,11Z,14Z,17Z)-2-lysophosphatidylethanolamine

Names: 2-lysophosphatidylethanolamine O-acyl transferase (20:5(5Z,8Z,11Z,14Z,17Z)/18:3(6Z,9Z,12Z))

Source identifiers: BiGG LPEAT_EPA_GLNA_sn2_c
MetaNetX MNXR159364
